MNXR107785: thiamin:beta 2-methyl-4-aminopyrimidine-5-methenyltransferase

Reaction: pyridine + thiamine = heteropyrithiamine + 5-(2-hydroxyethyl)-4-methylthiazole
Mass and charge balanced.
Compounds:
- pyridine (MNXM1292; chebi:16227), C5H5N, charge 0, SMILES C1=CC=NC=C1
- thiamine (MNXM730135; chebi:18385), C12H17N4OS, charge 1, SMILES CC1=NC=C(C[N+]2=CSC(CCO)=C2C)C(N)=N1
- heteropyrithiamine (MNXM4226; chebi:11222), C11H13N4, charge 1, SMILES CC1=NC=C(C[N+]2=CC=CC=C2)C(N)=N1
- 5-(2-hydroxyethyl)-4-methylthiazole (MNXM962; chebi:17957), C6H9NOS, charge 0, SMILES CC1=C(CCO)SC=N1
EC numbers: 2.5.1.2 (thiamine pyridinylase)

The same reaction in each source database:
- KEGG R02863 (thiamin:beta 2-methyl-4-aminopyrimidine-5-methenyltransferase): Thiamine + Pyridine <=> Heteropyrithiamine + 5-(2-Hydroxyethyl)-4-methylthiazole
- MetaCyc THIAMIN-PYRIDINYLASE-RXN: thiamine + pyridine => heteropyrithiamine + 5-(2-hydroxyethyl)-4-methylthiazole
- Rhea 17697: pyridine + thiamine = heteropyrithiamine + 5-(2-hydroxyethyl)-4-methylthiazole
- ModelSEED rxn02055 (Thiamin:beta 2-methyl-4-aminopyrimidine-5-methenyltransferase; R02863; pyrimidine transferase; thiamin hydrolase; thiamin pyridinolase; thiamin pyridinylase; thiamin:base 2-methyl-4-aminopyrimidine-5-methenyltransferase; thiaminase; thiaminase I; thiamine pyridinolase; thiamine pyridinylase; thiamine:base 2-methyl-4-aminopyrimidine-5-methenyltransferase): Thiamin + Pyridine = Heteropyrithiamine + 4-Methyl-5--2-hydroxyethyl-thiazole
- ModelSEED rxn27288 (thiaminase I; THIAMIN-PYRIDINYLASE-RXN.e; Thiamin:beta 2-methyl-4-aminopyrimidine-5-methenyltransferase; pyrimidine transferase; thiamin hydrolase; thiamin pyridinolase; thiamin pyridinylase; thiamin:base 2-methyl-4-aminopyrimidine-5-methenyltransferase; thiaminase; thiamine pyridinolase; thiamine pyridinylase; thiamine:base 2-methyl-4-aminopyrimidine-5-methenyltransferase): Thiamin + Pyridine = Heteropyrithiamine + 4-Methyl-5--2-hydroxyethyl-thiazole
